Pathway: UDP-4-deoxy-4-formamido-beta-L-arabinose biosynthesis
Organism: Escherichia coli O8 (strain IAI1)

Class: Nucleotide-sugar biosynthesis

Sub-pathway: UDP-4-deoxy-4-formamido-beta-L-arabinose from UDP-alpha-D-glucuronate
Step 1 of 3: Bifunctional polymyxin resistance protein ArnA, gene arnA (ECIAI1_2331), UniProt B7M5T7, EC 2.1.2.13, 1.1.1.305
  UDP-alpha-D-glucuronate + NAD(+) = UDP-beta-L-threo-pentopyranos-4-ulose + CO2 + NADH [RHEA:24702]
  UDP-4-amino-4-deoxy-beta-L-arabinose + (6R)-10-formyltetrahydrofolate = UDP-4-deoxy-4-formamido-beta-L-arabinose + (6S)-5,6,7,8-tetrahydrofolate + H(+) [RHEA:24706]
  Evidence for the pathway: by sequence model
Step 2 of 3: UDP-4-amino-4-deoxy-L-arabinose--oxoglutarate aminotransferase, gene arnB (ECIAI1_2329), UniProt B7M5T5, EC 2.6.1.87
  UDP-4-amino-4-deoxy-beta-L-arabinose + 2-oxoglutarate = UDP-beta-L-threo-pentopyranos-4-ulose + L-glutamate [RHEA:24710]
  Cofactors: pyridoxal 5'-phosphate
  Function: Catalyzes the conversion of UDP-4-keto-arabinose (UDP-Ara4O) to UDP-4-amino-4-deoxy-L-arabinose (UDP-L-Ara4N). The modified arabinose is attached to lipid A and is required for resistance to polymyxin and cationic antimicrobial peptides.
  Evidence for the pathway: by sequence model
Step 3 of 3: Bifunctional polymyxin resistance protein ArnA, gene arnA (ECIAI1_2331), UniProt B7M5T7, EC 2.1.2.13, 1.1.1.305
  UDP-alpha-D-glucuronate + NAD(+) = UDP-beta-L-threo-pentopyranos-4-ulose + CO2 + NADH [RHEA:24702]
  UDP-4-amino-4-deoxy-beta-L-arabinose + (6R)-10-formyltetrahydrofolate = UDP-4-deoxy-4-formamido-beta-L-arabinose + (6S)-5,6,7,8-tetrahydrofolate + H(+) [RHEA:24706]
  Evidence for the pathway: by sequence model
